cGAS-STING and cell senescence in diabetes
The cGAS-STING pathway: a therapeutic target in diabetes and its complications. Wenjie He, et al. Burns Trauma. 2024;12(NA). PMC10838060, F8

cGAS-STING and cell senescence in diabetes. Cell senescence can be caused by various factors, including oxidative stress, replication fork stagnation, telomere damage and aging. The cGAS-STING pathway plays a crucial role in maintaining genetic stability and preventing tumors by detecting and responding to internal disturbances and external enemies. However, in certain chronic inflammatory conditions such as diabetic high-glucose environments, DNA damage can lead to increased cytoplasmic DNA, activating cGAS-STING and triggering an inflammatory response, ultimately accelerating cellular senescence. Several compounds, including ole, DNase 3 (also called TREX1), HT or curcumol, have been shown to reduce SASP production in aging cells by inhibiting the cGAS-STING pathway. Overall, understanding the role of cGAS-STING in cellular senescence and inflammation can have significant implications for developing new therapies for age-related diseases and chronic inflammatory conditions. RS replication stress, OS oxidative stress, rH2AX a protein of DNA damage response, 8oxoG 8-oxo-7,8-dihydroguanine, Rb retinoblastoma, cGAS cyclic GMP-AMP synthase, cGAMP 2′3′cyclic GMP–AMP, STING stimulator of interferon genes, TBK1 TANK-binding kinase 1, IRF interferon regulatory factor 3, CDK1 cyclin-dependent kinase 1, mtDNA mitochondrial DNA, TREX1 DNase 3, DSB DNA double-strand breaks, Abro1 Abraxas brother 1, FANCD2 FA group D2 protein, dsDNA double-stranded DNA, ssDNA single-stranded DNA, RNF8 ring finger protein 8, NHEJ non-homologous end joining, IFI16 interferon-inducible 16, IFN interferon, p53 tumor protein P53, E2F early 2 factor, LA laminin A, LC laminin C, LB1/2 laminin B1/B2, NL nuclear envelope includes the nuclear layer, NPC nuclear pore complex, ER endoplasmic reticulum, NE nuclear envelope, CCF cytosolic chromatin fragment, SASP senescence-associated secretory phenotype, BMA1 brain and muscle Arnt-like protein-1, OLE oleuropein, HT hydroxytyrosol, ROS reactive oxygen species, INK4α p16, Waf1 p21, cGAS-STING cyclic GMP-AMP synthase-stimulator of interferon genes

Possible Homo sapiens genes, matched automatically to the figure's text: FANCD2, CGAS, TBK1, MRE11, TREX1, HT
